Organism: Homo sapiens

Subunits:
Cyclin-A2 (CCNA2, UniProt P20248). Essential for the control of the cell cycle at the G1/S (start) and the G2/M (mitosis) transitions.
Cyclin-dependent kinase 2 (CDK2, UniProt P24941), EC 2.7.11.22. Serine/threonine-protein kinase involved in the control of the cell cycle; essential for meiosis, but dispensable for mitosis. Phosphorylates CTNNB1, USP37, p53/TP53, NPM1, CDK7, RB1, BRCA2, MYC, NPAT, EZH2. Triggers duplication of centrosomes and DNA. Acts at the G1-S transition to promote the E2F transcriptional program and the initiation of DNA synthesis, and modulates G2 progression; controls the timing of entry into mitosis/meiosis by controlling the subsequent activation of cyclin B/CDK1 by phosphorylation, and coordinates the activation of cyclin B/CDK1 at the centrosome and in the nucleus. Crucial role in orchestrating a fine balance between cellular proliferation, cell death, and DNA repair in human embryonic stem cells (hESCs). Activity of CDK2 is maximal during S phase and G2; activated by interaction with cyclin E during the early stages of DNA synthesis to permit G1-S transition, and subsequently activated by cyclin A2 (cyclin A1 in germ cells) during the late stages of DNA replication to drive the transition from S phase to mitosis, the G2 phase. EZH2 phosphorylation promotes H3K27me3 maintenance and epigenetic gene silencing. Phosphorylates CABLES1 (By similarity). Cyclin E/CDK2 prevents oxidative stress-mediated Ras-induced senescence by phosphorylating MYC. Involved in G1-S phase DNA damage checkpoint that prevents cells with damaged DNA from initiating mitosis; regulates homologous recombination-dependent repair by phosphorylating BRCA2, this phosphorylation is low in S phase when recombination is active, but increases as cells progress towards mitosis. In response to DNA damage, double-strand break repair by homologous recombination a reduction of CDK2-mediated BRCA2 phosphorylation. Phosphorylation of RB1 disturbs its interaction with E2F1. NPM1 phosphorylation by cyclin E/CDK2 promotes its dissociates from unduplicated centrosomes, thus initiating centrosome duplication. Cyclin E/CDK2-mediated phosphorylation of NPAT at G1-S transition and until prophase stimulates the NPAT-mediated activation of histone gene transcription during S phase. Required for vitamin D-mediated growth inhibition by being itself inactivated. Involved in the nitric oxide- (NO) mediated signaling in a nitrosylation/activation-dependent manner. USP37 is activated by phosphorylation and thus triggers G1-S transition. CTNNB1 phosphorylation regulates insulin internalization. Phosphorylates FOXP3 and negatively regulates its transcriptional activity and protein stability (By similarity). Phosphorylates CDK2AP2 (PubMed:12944431).

Enzyme or complex: CDK2-CCNA2 complex